Reaction: D-glutamate hydro-lyase (cyclizing; 5-oxo-D-proline-forming)
KEGG reaction R01583

Equation:
D-Glutamate <=> 5-Oxo-D-proline + H2O

Compounds:
- H2O (C00001, H2O)
- D-Glutamate (C00217, C5H9NO4)
- 5-Oxo-D-proline (C02237, C5H7NO3)

Substrate-product pairs:
- D-Glutamate / 5-Oxo-D-proline (RC00553)

Pathways:
- D-Amino acid metabolism (map00470)
- Metabolic pathways (map01100)

Enzymes:
- D-glutamate cyclase (EC 4.2.1.48)

Orthologs:
- D-glutamate cyclase (DGLUCY, K22210): human DGLUCY

Cross-references:
- RHEA: 22363
